HTS 466284
Mus musculus, Comparative Toxicogenomics Database, MeSH C506615

HTS 466284 results in decreased expression of protein:
- Cdkn1a (PMID 25566828)

HTS 466284 results in increased expression of mRNA:
- Cyp2e1 (PMID 25566828)

HTS 466284 results in decreased expression of protein modified form:
- Smad2 (PMID 25566828)

Interactions in context:
- HTS 466284 inhibits the reaction [TGFB3 protein results in increased expression of ACTA2 mRNA] (PMID 25566828)
- HTS 466284 inhibits the reaction [TGFB3 protein results in increased expression of CCN2 mRNA] (PMID 25566828)
- [HTS 466284 co-treated with Carbon Tetrachloride] results in increased expression of CDKN1A protein (PMID 25566828)
- HTS 466284 inhibits the reaction [Carbon Tetrachloride results in increased expression of CDKN1A mRNA] (PMID 25566828)
- HTS 466284 promotes the reaction [Carbon Tetrachloride results in increased expression of COL1A1 mRNA] (PMID 25566828)
- HTS 466284 inhibits the reaction [Carbon Tetrachloride results in decreased expression of CYP2E1 mRNA] (PMID 25566828)
- HTS 466284 inhibits the reaction [Carbon Tetrachloride results in decreased expression of CYP2E1 protein] (PMID 25566828)
- HTS 466284 promotes the reaction [Carbon Tetrachloride results in increased expression of PCNA protein] (PMID 25566828)
- HTS 466284 affects the reaction [TGFB3 protein results in increased expression of SERPINE1 mRNA] (PMID 25566828)
- HTS 466284 inhibits the reaction [TGFB3 protein results in increased expression of SMAD2 protein modified form] (PMID 25566828)
- HTS 466284 inhibits the reaction [TGFB3 protein results in increased expression of SMAD3 protein modified form] (PMID 25566828)

Effects on cell and tissue processes:
- HTS 466284 results in increased liver regeneration, in Liver (PMID 25566828)
- HTS 466284 inhibits the reaction [Carbon Tetrachloride results in increased positive regulation of apoptotic process], in Liver (PMID 25566828)
- HTS 466284 results in increased positive regulation of cell population proliferation, in Liver (PMID 25566828)
